Pathway: molybdopterin biosynthesis
Organism: Shewanella sp. (strain ANA-3)

Class: Cofactor biosynthesis

Member: Cyclic pyranopterin monophosphate synthase, gene moaC (Shewana3_0275), UniProt A0KRU9, EC 4.6.1.17
  (8S)-3',8-cyclo-7,8-dihydroguanosine 5'-triphosphate = cyclic pyranopterin phosphate + diphosphate [RHEA:49580]
  Function: Catalyzes the conversion of (8S)-3',8-cyclo-7,8-dihydroguanosine 5'-triphosphate to cyclic pyranopterin monophosphate (cPMP).
  Evidence for the pathway: by sequence model
